microRNA: hsa-miR-4319
Species: Homo sapiens
Database: miRTarBase
Content: experimentally tested microRNA to target interactions; genes are those of the organism named

Weak evidence from HITS-CLIP, PMID 19536157 (9):
CD244, PTGS1, GPAT4, C1D, ZNF177, EIF1AD, IPPK, HMGCLL1, MON1B

Weak evidence from HITS-CLIP, PMID 23313552 (5):
- GOLGA1 (golgin A1)
- TNFRSF10B (TNF receptor superfamily member 10b)
- PTBP1 (polypyrimidine tract binding protein 1)
- ASB16 (ankyrin repeat and SOCS box containing 16)
- SMC2 (structural maintenance of chromosomes 2)

Weak evidence from HITS-CLIP, PMID 23706177 (1):
HRH4

Weak evidence from HITS-CLIP, PMID 23824327 (12):
- BACE2 (beta-secretase 2)
- C2orf15 (chromosome 2 open reading frame 15)
- EIF4E (eukaryotic translation initiation factor 4E)
- FAM174B (family with sequence similarity 174 member B)
- GJB7 (gap junction protein beta 7)
- HID1 (HID1 domain containing)
- KRTAP5-9 (keratin associated protein 5-9)
- NEGR1 (neuronal growth regulator 1)
- PANK1 (pantothenate kinase 1)
- PFKM (phosphofructokinase, muscle)
- SIX1 (SIX homeobox 1)
- TMEM59 (transmembrane protein 59)

Weak evidence from HITS-CLIP, PMID 24906430 (1):
LINS1

Weak evidence from HITS-CLIP, PMID 28735896 (2):
TNPO3 CPLANE2

Weak evidence from PAR-CLIP, PMID 20371350 (7):
ARIH2, LSM4, CENPP, PPP2CA, IFRD2, SLC35G1, CLDN12

Weak evidence from PAR-CLIP, PMID 21572407 (12):
- AFG2A (AAA ATPase AFG2A)
- ANAPC16 (anaphase promoting complex subunit 16)
- ANKRD33B (ankyrin repeat domain 33B)
- DHX33 (DEAH-box helicase 33)
- DYRK2 (dual specificity tyrosine phosphorylation regulated kinase 2)
- NUP37 (nucleoporin 37)
- PCTP (phosphatidylcholine transfer protein)
- PPP1R37 (protein phosphatase 1 regulatory subunit 37)
- SLC67A2 (solute carrier family 67 member 2)
- STOX2 (storkhead box 2)
- TMEM101 (transmembrane protein 101)
- UBR7 (ubiquitin protein ligase E3 component n-recognin 7)

Weak evidence from PAR-CLIP, PMID 22012620 (6):
- PLEKHG5 (pleckstrin homology and RhoGEF domain containing G5)
- LONRF2 (LON peptidase N-terminal domain and ring finger 2)
- OPRL1 (opioid related nociceptin receptor 1)
- GSS (glutathione synthetase)
- HOXD1 (homeobox D1)
- CSNK2A1 (casein kinase 2 alpha 1)

Weak evidence from PAR-CLIP, PMID 22100165 (3):
- SEC14L3 (SEC14 like lipid binding 3)
- SH3BP5L (SH3 binding domain protein 5 like)
- TP53INP1 (tumor protein p53 inducible nuclear protein 1)

Weak evidence from PAR-CLIP, PMID 22291592 (1):
PLXDC1

Weak evidence from PAR-CLIP, PMID 23446348 (7):
SPHAR, TLCD5, ZSWIM6, RAB4A, YOD1, GOLGA8B, IRF4

Weak evidence from PAR-CLIP, PMID 23592263 (5):
- TOR2A (torsin family 2 member A)
- REST (RE1 silencing transcription factor)
- SGPL1 (sphingosine-1-phosphate lyase 1)
- GOLGA8A (golgin A8 family member A)
- EHD1 (EH domain containing 1)

Weak evidence from PAR-CLIP, PMID 24398324 (5):
SCARB2 NBPF11 BTG2 ZNF385A SEMA4C

Weak evidence from PAR-CLIP, PMID 26701625 (6):
COPZ1, FBXL18, MKNK2, NF2, PWWP3A, SEMA4B

Weak evidence from PAR-CLIP, PMID 27292025 (3):
TACC2, CELF1, TMEM63C
